EC 1.14.14.141: psoralen synthase (BRENDA)
Synonyms: CYP71AJ1, CYP71AJ2, CYP71AJ3, EC 1.14.13.102, psoralen synthase
KEGG pathways: Biosynthesis of secondary metabolites
MetaCyc pathways: linear furanocoumarin biosynthesis

Protein in Ammi majus: studied in [Hamerski 1988]; CYP71AJ1 (Q6QNI4) (CYP71AJ1; gene CYP71AJ1) [Larbat 2007]
Reaction and mechanism in Ammi majus: (+)-marmesin + [reduced NADPH-hemoprotein reductase] + O2 = psoralen + [oxidized NADPH-hemoprotein reductase] + acetone + 2 H2O (reaction mechanism, analogy modeling and docking analysis of substrate binding, alignmant of recognition sites, modeling of the catalytic site, overview) [Larbat 2007]
Natural substrates and products in Ammi majus: (+)-marmesin + [reduced NADPH-hemoprotein reductase] + O2 -> psoralen + [oxidized NADPH-hemoprotein reductase] + acetone + 2 H2O (the substrate is synthesized from demethylsuberosin by the marmesin synthase, biosynthesis of furanocoumarin phytoalexin which are then excreted from the endoplasmic reticulum lumen into the cell culture medium) [Hamerski 1988]; umbelliferone is a better precursor of psoralens than either demethylsuberosin or marmesin [Hamerski 1988]; (+)-marmesin + [reduced NADPH-hemoprotein reductase] + O2 -> psoralen + [oxidized NADPH-hemoprotein reductase] + acetone + 2 H2O (the enzyme is the first committed monooxygenase of linear furanocoumarin biosynthesis, pathway overview) [Larbat 2007]; 5-hydroxymarmesin + [reduced NADPH-hemoprotein reductase] + O2 -> bergaptol + acetone + [oxidized NADPH-hemoprotein reductase] + H2O (low activity, psoralen 5-monoxygenase activity) [Larbat 2007]
Substrates and products in Ammi majus: (+)-marmesin + [reduced NADPH-hemoprotein reductase] + O2 -> psoralen + [oxidized NADPH-hemoprotein reductase] + acetone + 2 H2O [Hamerski 1988]; the psoralen synthase is a cytochrome-P450-dependent monooxygenase [Hamerski 1988]; (+)-marmesin + [reduced NADPH-hemoprotein reductase] + O2 -> psoralen + [oxidized NADPH-hemoprotein reductase] + acetone + 2 H2O (release of acetone by syn-elimination) [Larbat 2007]; no activity with (+)-columbianetin, the psoralen synthase is a cytochrome-P450-dependent monooxygenase [Larbat 2007]
Cofactors in Ammi majus: the psoralen synthase is a cytochrome-P450-dependent monooxygenase [Hamerski 1988, Larbat 2007]
Metals and ions in Ammi majus: Iron (the psoralen synthase is a cytochrome-P450-dependent monooxygenase) [Larbat 2007]
Activators (+) in Ammi majus: elicitor preparations from either Alternaria carthami Chowdhury or Phytophthora megasperma f.sp. glycinea induce the production of linear furanocoumarins in Ammi majus suspension culture [Hamerski 1988]; psoralen synthase is induced rapidly from negligible background levels upon elicitation, e.g. by crude Phytophthora sojae cell wall elicitor fraction, of cell cultures with transient maxima at 9-10 h, furanocoumarin composition in induced cells, overview [Larbat 2007]
Inhibitors (-) in Ammi majus: Ancymidole (13% inhibition of the psoralen synthase at 0.05 mM) [Hamerski 1988]; BAS 110 (72% inhibition of the psoralen synthase at 0.05 mM, 38% at 0.005 mM) [Hamerski 1988]; BAS 111 (complete inhibition of the psoralen synthase at 0.001 mM, 86% at 0.0002 mM) [Hamerski 1988]; BAS 978 (complete inhibition of the psoralen synthase at 0.05 mM, 68% at 0.005 mM) [Hamerski 1988]; ketoconazole (complete inhibition of the psoralen synthase at 0.001 mM, 74% at 0.0002 mM) [Hamerski 1988]; Tetcyclacis (85% inhibition of the psoralen synthase at 0.001 mM, 25% at 0.0002 mM) [Hamerski 1988]; (+)-columbianetin (i.e. (+)-3,4,2',3'-D4-columbianetin, competitive inhibition, binds to the active site, analogy modeling and docking analysis, mechanism-based inactivation) [Larbat 2007]; no inhibition by 5- and 8-methoxypsoralen, and angelicin [Larbat 2007]
KM in Ammi majus: 0.0015 mM for (+)-marmesin (pH 7.0, 27°C, recombinant enzyme in microsomes) [Larbat 2007]
kcat in Ammi majus: 340 s-1 for (+)-marmesin (pH 7.0, 27°C, recombinant enzyme in microsomes) [Larbat 2007]
Localisation in Ammi majus: endoplasmic reticulum lumen [Hamerski 1988]; microsome [Hamerski 1988, Larbat 2007]
Source tissue in Ammi majus: cell suspension culture [Hamerski 1988, Larbat 2007]; leaf [Larbat 2007]
Variants in Ammi majus: M120V (site-directed mutagenesis) [Larbat 2007]
Subunits in Ammi majus: x * 55891, sequence calculation [Larbat 2007]; three-dimensional active site structure [Larbat 2007]
Molecular weight in Ammi majus: 55891 Da (x * 55891, sequence calculation) [Larbat 2007]
pH optimum in Ammi majus: 7 (assay at) [Hamerski 1988, Larbat 2007]
Temperature optimum in Ammi majus: 20 °C (assay at) [Hamerski 1988]; 27 °C (assay at) [Larbat 2007]
pI in Ammi majus: 6.49 (sequence calculation) [Larbat 2007]
Cloning in Ammi majus: gene CYP71AJ1, DNA and amino acid sequence determination and analysis, phylogenetic analysis, functional expression of the wild-type enzyme in Escherichia coli and Saccharomyces cerevisiae strain WAT11 requiring swapping the N-terminal membrane anchor domain with that of CYP73A1, expression of the enzyme mutant in yeast cells [Larbat 2007]
Purification in Ammi majus: native enzyme partially by preparation of microsomes [Hamerski 1988, Larbat 2007]
Names used in Ammi majus: CYP71AJ1 [Larbat 2007]

Protein in Petroselinum crispum: studied in [Wendorff 1986]
Reaction and mechanism in Petroselinum crispum: (+)-marmesin + [reduced NADPH-hemoprotein reductase] + O2 = psoralen + [oxidized NADPH-hemoprotein reductase] + acetone + 2 H2O (reaction mechanism) [Wendorff 1986]
Natural substrates and products in Petroselinum crispum: (+)-marmesin + [reduced NADPH-hemoprotein reductase] + O2 -> psoralen + [oxidized NADPH-hemoprotein reductase] + acetone + 2 H2O [Wendorff 1986]
Substrates and products in Petroselinum crispum: (+)-marmesin + NADP + H+ + O2 <=> psoralen + [oxidized NADPH-hemoprotein reductase] + acetone + H2O [Wendorff 1986]; (+)-marmesin + [reduced NADPH-hemoprotein reductase] + O2 -> psoralen + [oxidized NADPH-hemoprotein reductase] + acetone + 2 H2O (very poor activity with (-)-marmesin, i.e. nodakenetin) [Wendorff 1986]; the psoralen synthase is a cytochrome-P450-dependent monooxygenase [Wendorff 1986]
Cofactors in Petroselinum crispum: the psoralen synthase is a cytochrome-P450-dependent monooxygenase [Wendorff 1986]
Metals and ions in Petroselinum crispum: Mg2+ does not affect the enzyme activity [Wendorff 1986]
Activators (+) in Petroselinum crispum: no effect on enzyme activity by 2-mercaptoethanol and DTT, elicitor fractions isolated from cell walls of Alternaria carthami Chowdhury and of Phythophthora megasperma Drechsler f. sp. glycinea induce the enzyme, the endoplasmic reticulum of cultured parsley cells is the primary target in the differential induction by elicitors from these two non-pathogenic strains of fungi. [Wendorff 1986]; NADH (NADH acts synergistically with NADPH, but cannot substitute for NADPH) [Wendorff 1986]
Inhibitors (-) in Petroselinum crispum: Ancymidole (48% inhibition of the psoralen synthase at 0.05 mM, 29% at 0.005 mM) [Wendorff 1986]; BAS 110 (34% inhibition of the psoralen synthase at 0.001 mM, 30% at 0.0002 mM) [Wendorff 1986]; BAS 111 (52% inhibition of the psoralen synthase at 0.001 mM, 33% at 0.0002 mM) [Wendorff 1986]; BAS 978 (10% inhibition of the psoralen synthase at 0.001 mM) [Wendorff 1986]; carbon monoxide [Wendorff 1986]; cytochrome c (72% inhibition at 0.5 nM) [Wendorff 1986]; ketoconazole (38% inhibition of the psoralen synthase at 0.050 mM, 20% at 0.005 mM) [Wendorff 1986]; no effect on enzyme activity by 2-mercaptoethanol and DTT [Wendorff 1986]; NADP+ (43% product inhibition at 1 mM) [Wendorff 1986]; Tetcyclacis (47% inhibition of the psoralen synthase at 0.05 mM, 51% at 0.005 mM) [Wendorff 1986]
KM in Petroselinum crispum: 0.052 mM for NADPH (pH 7.0, 20°C, microsomes) [Wendorff 1986]
Localisation in Petroselinum crispum: endoplasmic reticulum [Wendorff 1986]; microsome [Wendorff 1986]
Source tissue in Petroselinum crispum: cell suspension culture [Wendorff 1986]
pH optimum in Petroselinum crispum: 7-7.25 [Wendorff 1986]
Temperature optimum in Petroselinum crispum: 20 °C (assay at) [Wendorff 1986]
Thermal stability in Petroselinum crispum: 95 °C (short exposure leads to complete inactivation) [Wendorff 1986]
Purification in Petroselinum crispum: native enzyme partially by preparation of microsomes [Wendorff 1986]

Protein in Peucedanum praeruptorum: A0A6B9R5D4 [Jian 2020]
Substrates and products in Peucedanum praeruptorum: (+)-marmesin + [reduced NADPH-hemoprotein reductase] + O2 -> psoralen + [oxidized NADPH-hemoprotein reductase] + acetone + H2O [Jian 2020]
Expression in Peucedanum praeruptorum: transcript levels of are down-regulated under UV, cold, hot, oxidative stress and methyl jasmonate treatment (down-regulated) [Jian 2020]
Localisation in Peucedanum praeruptorum: microsome [Jian 2020]
Source tissue in Peucedanum praeruptorum: leaf [Jian 2020]; root highest transcript level [Jian 2020]; stem [Jian 2020]
KM (mM) in Peucedanum praeruptorum: 0.0087 (+)-marmesin pH 7.5, 27°C [Jian 2020]
pH Optimum in Peucedanum praeruptorum: 7.5 [Jian 2020]

Protein in Apium graveolens: CYP71AJ2 (C0SJS4) [Larbat 2009]
Natural substrates and products in Apium graveolens: 5-hydroxymarmesin + [reduced NADPH-hemoprotein reductase] + O2 -> bergaptol + acetone + [oxidized NADPH-hemoprotein reductase] + H2O [Larbat 2009]
Substrates and products in Apium graveolens: (+)-marmesin + [reduced NADPH-hemoprotein reductase] + O2 -> psoralen + [oxidized NADPH-hemoprotein reductase] + acetone + 2 H2O [Larbat 2009]
KM in Apium graveolens: 0.00054 mM for (+)-marmesin [Larbat 2009]; 0.054 mM for 5-hydroxymarmesin [Larbat 2009]
Cloning in Apium graveolens: expressed in yeast strain WAT 11 [Larbat 2009]
Names used in Apium graveolens: CYP71AJ2 [Larbat 2009]; psoralen synthase [Larbat 2009]

Protein in Pastinaca sativa: CYP71AJ3 (C0SJS2) [Larbat 2009]
Natural substrates and products in Pastinaca sativa: 5-hydroxymarmesin + [reduced NADPH-hemoprotein reductase] + O2 -> bergaptol + acetone + [oxidized NADPH-hemoprotein reductase] + H2O [Larbat 2009]
Substrates and products in Pastinaca sativa: (+)-marmesin + [reduced NADPH-hemoprotein reductase] + O2 -> psoralen + [oxidized NADPH-hemoprotein reductase] + acetone + 2 H2O [Larbat 2009]
KM in Pastinaca sativa: 0.0013 mM for (+)-marmesin [Larbat 2009]; 0.019 mM for 5-hydroxymarmesin [Larbat 2009]
Cloning in Pastinaca sativa: expressed in yeast strain WAT 11 [Larbat 2009]
Names used in Pastinaca sativa: CYP71AJ3 [Larbat 2009]; psoralen synthase [Larbat 2009]

Protein in Cullen corylifolium: studied in [Parast 2011]
Natural substrates and products in Cullen corylifolium: (+)-marmesin + [reduced NADPH-hemoprotein reductase] + O2 -> psoralen + acetone + [oxidized NADPH-hemoprotein reductase] + H2O [Parast 2011]
Source tissue in Cullen corylifolium: callus [Parast 2011]; cotyledon [Parast 2011]; leaf [Parast 2011]; node [Parast 2011]; root [Parast 2011]
Cloning in Cullen corylifolium: expressed in Escherichia coli DH5alpha cells [Parast 2011]

References:
[Wendorff 1986] Wendorff, H.; Matern, U. Differential response of cultured parsley cells to elicitors from two non-pathogenic strains of fungi. Microsomal conversion of (+)marmesin into psoralen (1986), Eur. J. Biochem., 161, 391-398.
[Hamerski 1988] Hamerski, D.; Matern, U. Elicitor-induced biosynthesis of psoralens in Ammi majus L. suspension cultures. Microsomal conversion of demethylsuberosin into (+)marmesin and psoralen (1988), Eur. J. Biochem., 171, 369-375.
[Larbat 2007] Larbat, R.; Kellner, S.; Specker, S.; Hehn, A.; Gontier, E.; Hans, J.; Bourgaud, F.; Matern, U. Molecular cloning and functional characterization of psoralen synthase, the first committed monooxygenase of furanocoumarin biosynthesis (2007), J. Biol. Chem., 282, 542-554.
[Larbat 2009] Larbat, R.; Hehn, A.; Hans, J.; Schneider, S.; Jugde, H.; Schneider, B.; Matern, U.; Bourgaud, F. Isolation and functional characterization of CYP71AJ4 encoding for the first P450 monooxygenase of angular furanocoumarin biosynthesis (2009), J. Biol. Chem., 284, 4776-4785.
[Parast 2011] Parast, B.M.; Chetri, S.K.; Sharma, K.; Agrawal, V. In vitro isolation, elicitation of psoralen in callus cultures of Psoralea corylifolia and cloning of psoralen synthase gene (2011), Plant Physiol. Biochem., 49, 1138-1146.
[Jian 2020] Jian, X.; Zhao, Y.; Wang, Z.; Li, S.; Li, L.; Luo, J.; Kong, L. Two CYP71AJ enzymes function as psoralen synthase and angelicin synthase in the biosynthesis of furanocoumarins in Peucedanum praeruptorum Dunn (2020), Plant Mol. Biol., 104, 327-337 .